pathway: Terpenoid backbone biosynthesis

ModelSEED model template for Gram-positive bacteria, version 7. Each reaction is followed by the functional roles that bring it into a model.

2 NAD + CoA + Mevalonic acid <=> 2 NADH + 2 H+ + HMG-CoA (rxn01500; conditional)
  requires: hydroxymethylglutaryl-CoA reductase (EC 1.1.1.88)
2 NADPH + 2 H+ + HMG-CoA => 2 NADP + CoA + Mevalonic acid (rxn01501; conditional)
  requires: 3-hydroxy-3-methylglutaryl-coenzyme A reductase (EC 1.1.1.34) OR hydroxymethylglutaryl-CoA reductase (NADPH) (EC 1.1.1.34) OR Hydroxymethylglutaryl-CoA reductase (EC 1.1.1.34)
ATP + Mevalonic acid => ADP + H+ + 5-phosphomevalonate (rxn01607; conditional)
  requires: Mevalonate kinase (EC 2.7.1.36)
ATP + H+ + 5-phosphomevalonate => ADP + 5-diphosphomevalonate (rxn02322; conditional)
  requires: Phosphomevalonate kinase (EC 2.7.4.2)
ATP + 5-diphosphomevalonate => ADP + Phosphate + CO2 + Isopentenyldiphosphate (rxn00829; conditional)
  requires: Diphosphomevalonate decarboxylase (EC 4.1.1.33)
Isopentenyldiphosphate <=> DMAPP (rxn00830; conditional)
  requires: Isopentenyl-diphosphate delta-isomerase (EC 5.3.3.2) OR Isopentenyl-diphosphate delta-isomerase, FMN-dependent (EC 5.3.3.2)
Isopentenyldiphosphate + DMAPP => PPi + H+ + Geranyldiphosphate (rxn01213; conditional)
  requires: Dimethylallyltransferase (EC 2.5.1.1)
Isopentenyldiphosphate + Geranyldiphosphate => PPi + H+ + Farnesyldiphosphate (rxn01466; conditional)
  requires: (2E,6E)-farnesyl diphosphate synthase (EC 2.5.1.10)
Isopentenyldiphosphate + Farnesyldiphosphate => PPi + H+ + Geranylgeranyl diphosphate (rxn01486; conditional)
  requires: Geranylgeranyl diphosphate synthase (EC 2.5.1.29)
3 NADPH + 3 H+ + Geranylgeranyl diphosphate <=> 3 NADP + Phytyl diphosphate (rxn01487; conditional)
  requires: geranylgeranyl diphosphate reductase (EC 1.3.1.83)
CTP + 2-C-methyl-D-erythritol4-phosphate => PPi + 4--cytidine5-diphospho-2-C-methyl-D-erythritol (rxn03907; conditional)
  requires: 2-C-methyl-D-erythritol 4-phosphate cytidylyltransferase (EC 2.7.7.60)
ATP + 4--cytidine5-diphospho-2-C-methyl-D-erythritol => ADP + H+ + 2-phospho-4--cytidine5-diphospho-2-C-methyl-D-erythritol (rxn03908; conditional)
  requires: 4-diphosphocytidyl-2-C-methyl-D-erythritol kinase (EC 2.7.1.148)
Pyruvate + H+ + Glyceraldehyde3-phosphate => CO2 + 1-deoxy-D-xylulose5-phosphate (rxn03909; conditional)
  requires: 1-deoxy-D-xylulose 5-phosphate synthase (EC 2.2.1.7)
NADP + 2-C-methyl-D-erythritol4-phosphate <=> NADPH + H+ + 1-deoxy-D-xylulose5-phosphate (rxn03958; conditional)
  requires: 1-deoxy-D-xylulose 5-phosphate reductoisomerase (EC 1.1.1.267)
2-phospho-4--cytidine5-diphospho-2-C-methyl-D-erythritol <=> CMP + 2-C-methyl-D-erythritol2-4-cyclodiphosphate (rxn03910; conditional)
  requires: 2-C-methyl-D-erythritol 2,4-cyclodiphosphate synthase (EC 4.6.1.12)
S-Adenosyl-L-methionine + Protein C-terminal S-farnesyl-L-cysteine <=> S-Adenosyl-homocysteine + Protein C-terminal S-farnesyl-L-cysteine methyl ester (rxn06710; conditional)
2 H+ + 2-C-methyl-D-erythritol2-4-cyclodiphosphate + 2 Reducedferredoxin => H2O + 1-Hydroxy-2-methyl-2-butenyl 4-diphosphate + 2 Oxidizedferredoxin (rxn14070; conditional)
  requires: (E)-4-hydroxy-3-methylbut-2-enyl-diphosphate synthase (ferredoxin) (EC 1.17.7.1)
NADPH + H+ + 1-Hydroxy-2-methyl-2-butenyl 4-diphosphate => H2O + NADP + Isopentenyldiphosphate (rxn04113; conditional)
  requires: 4-hydroxy-3-methylbut-2-enyl diphosphate reductase (EC 1.17.1.2) OR 4-hydroxy-3-methylbut-2-enyl diphosphate reductase (EC 1.17.7.4)
7 Isopentenyldiphosphate + trans,trans,cis-Geranylgeranyl diphosphate => 7 PPi + 7 H+ + Bactoprenyl diphosphate (rxn04308; conditional)
NADPH + H+ + 1-Hydroxy-2-methyl-2-butenyl 4-diphosphate => H2O + NADP + DMAPP (rxn04996; conditional)
  requires: 4-hydroxy-3-methylbut-2-enyl diphosphate reductase (EC 1.17.1.2)
DMAPP => PPi + H+ + Isoprene (rxn11733; conditional)
NADH + H+ + 1-Hydroxy-2-methyl-2-butenyl 4-diphosphate => H2O + NAD + DMAPP (rxn08352; conditional)
  requires: 4-hydroxy-3-methylbut-2-enyl diphosphate reductase (EC 1.17.1.2) OR 4-hydroxy-3-methylbut-2-enyl diphosphate reductase (EC 1.17.7.4)
NADH + H+ + 1-Hydroxy-2-methyl-2-butenyl 4-diphosphate => H2O + NAD + Isopentenyldiphosphate (rxn08756; conditional)
  requires: 4-hydroxy-3-methylbut-2-enyl diphosphate reductase (EC 1.17.1.2)
5 Isopentenyldiphosphate + Farnesyldiphosphate => 5 PPi + 5 H+ + Farnesylfarnesylgeraniol (rxn09037; conditional)
  requires: Octaprenyl diphosphate synthase (EC 2.5.1.90)
8 Isopentenyldiphosphate + Farnesyldiphosphate => 8 PPi + 8 H+ + Bactoprenyl diphosphate (rxn09345; conditional)
7 Isopentenyldiphosphate + Farnesyldiphosphate => 7 PPi + 7 H+ + all trans Decaprenyl diphosphate (rxn10785; conditional)
3 Isopentenyldiphosphate + Farnesyldiphosphate => 3 PPi + 3 H+ + all-trans-Hexaprenyl diphosphate (rxn13477; conditional)
H2O + Farnesyldiphosphate => PPi + H+ + 2-trans,6-trans-Farnesol (rxn14080; conditional)
Isopentenyldiphosphate + Geranyldiphosphate => PPi + H+ + (2Z,6E)-Farnesyl diphosphate (rxn14126; conditional)
  requires: (2E,6Z)-farnesyl diphosphate synthase (EC 2.5.1.68)
7 Isopentenyldiphosphate + (2Z,6E)-Farnesyl diphosphate => 7 PPi + 7 H+ + (2Z,6Z,10Z,14Z,18Z,22Z,26Z,30Z,34E)-Decaprenyl diphosphate (rxn16106; conditional)
  requires: trans,polycis-decaprenyl diphosphate synthase (EC 2.5.1.86)
2 Isopentenyldiphosphate + Geranylgeranyl diphosphate => 2 PPi + 2 H+ + all-trans-Hexaprenyl diphosphate (rxn16107; conditional)
  requires: Hexaprenyl diphosphate synthase (EC 2.5.1.33)
4 Isopentenyldiphosphate + Farnesyldiphosphate => 4 PPi + 4 H+ + all-trans-Heptaprenyl diphosphate (rxn16108; conditional)
  requires: Heptaprenyl diphosphate synthase component I (EC 2.5.1.30) AND Heptaprenyl diphosphate synthase component II (EC 2.5.1.30)
7 Isopentenyldiphosphate + Geranyldiphosphate => 7 PPi + 7 H+ + Solanesyl diphosphate (rxn16110; conditional)
  requires: Solanesyl diphosphate synthase (EC 2.5.1.11)
5 Isopentenyldiphosphate + Geranylgeranyl diphosphate => 5 PPi + 5 H+ + Solanesyl diphosphate (rxn16111; conditional)
  requires: Nonaprenyl diphosphate synthase (geranylgeranyl-diphosphate specific) (EC 2.5.1.85)
7 Isopentenyldiphosphate + Geranylgeranyl diphosphate => 7 PPi + 7 H+ + tritrans,heptacis-Undecaprenyl diphosphate (rxn16578; conditional)
  requires: Undecaprenyl diphosphate synthase (geranylgeranyl diphosphate specific) (EC 2.5.1.89)
ATP + H+ + Isopentenyl phosphate <=> ADP + Isopentenyldiphosphate (rxn20839; conditional)
  requires: Isopentenyl phosphate kinase (EC 2.7.4.26)
ATP + 5-phosphomevalonate => ADP + Phosphate + CO2 + Isopentenyl phosphate (rxn40324; conditional)
  requires: Phosphomevalonate decarboxylase (EC 4.1.1.99)